Organism: Mus musculus
Source: TRRUST v2
Content: regulatory links found by sentence-based text mining and checked by hand

Activated targets (4):
- Atoh1 (atonal bHLH transcription factor 1): PMID 24715462
- Stra8 (stimulated by retinoic acid gene 8): PMID 22071108
- Ptch1 (patched 1): PMID 10340755
- Bmp4 (bone morphogenetic protein 4): PMID 14654219, 19251632, 9753686

Repressed targets (4):
- Tagln (transgelin): PMID 17030628
- Pax3 (paired box 3): PMID 10529415
- Srf (serum response factor): PMID 17030628
- Myocd (myocardin): PMID 17030628

Targets, direction not stated (4):
- Cga (glycoprotein hormones, alpha subunit): PMID 18379900
- Ets1 (Ets proto-oncogene 1, transcription factor): PMID 23284303
- Fgf3 (fibroblast growth factor 3): PMID 9753686
- Shh (sonic hedgehog signaling molecule): PMID 12455636

Transcription factor: Msx1 (msh homeobox 1)
